# 7,8-Dihydroxycoumarin
KEGG compound C03093
Also called: Daphnetin

Properties
* Formula: C9H6O4
* Exact mass: 178.0266
* Mol weight: 178.14

Reactions
* UDP-glucose + 7,8-Dihydroxycoumarin <=> UDP + Daphnin (R03548, EC 2.4.1.104)

Classification
* Phytochemical compounds > Phenylpropanoids > Coumarins > Coumarins

Cross-references
* CAS: 486-35-1
* PubChem: 5991
* KNApSAcK: C00002462
* NIKKAJI: J6.008I
